Pathway: coenzyme A biosynthesis
Organism: Bartonella tribocorum (strain DSM 28219 / CCUG 45778 / CIP 105476 / IBS 506)

Class: Cofactor biosynthesis

Sub-pathway: CoA from (R)-pantothenate
Step 4 of 5: Phosphopantetheine adenylyltransferase, gene coaD (BT_1436), UniProt A9IVT5, EC 2.7.7.3
  (R)-4'-phosphopantetheine + ATP + H(+) = 3'-dephospho-CoA + diphosphate [RHEA:19801]
  Cofactors: Mg(2+)
  Location: Cytoplasm
  Function: Reversibly transfers an adenylyl group from ATP to 4'-phosphopantetheine, yielding dephospho-CoA (dPCoA) and pyrophosphate.
  Evidence for the pathway: by sequence model
